Reaction: NAD(P) + glycerol = NAD(P)H + dihydroxyacetone
Not balanced or not checked.

The same reaction in each source database:
- MetaCyc: dihydroxyacetone + NAD(P)H + H+ => glycerol + NAD(P)+
- ModelSEED: H+ + Glycerone + NADH-P-OR-NOP = Glycerol + NAD-P-OR-NOP

Names: 1,3-dihydroxyacetone reductase; RXN-11708.c
EC numbers: 1.1.1; 1.1.1.-
Source identifiers: MetaCyc RXN-11708, ModelSEED rxn22066
MetaNetX MNXR117107
